shikimate degradation I (MetaCyc pathway; reactions matched in BKMS-react)

- 3-dehydroshikimate dehydratase (EC 4.2.1.118): 3-dehydro-shikimate = 3,4-dihydroxybenzoate + H2O
   note: natural substrates
   ids: KEGG R01627; MetaCyc DHSHIKIMATE-DEHYDRO-RXN; SABIO-RK 1768; BRENDA BR49127
- quinate/shikimate dehydrogenase (quinone) (EC 1.1.5.8): shikimate + quinone = 3-dehydroshikimate + quinol
   note: natural substrates
   ids: MetaCyc SHIKIMATE-PQQ-RXN
Gene names in square brackets are Swiss-Prot proteins with that EC number.